MNXR105220: Omega hydroxy hexadecanoate (n-C16:0) exchange

Reaction: 16-hydroxyhexadecanoate [side 1] = 16-hydroxyhexadecanoate [side 2]
Mass and charge balanced. Transport between compartments.

The same reaction in each source database:
- BiGG EX_whhdca_e (Omega hydroxy hexadecanoate (n-C16:0) exchange): Omega hydroxy hexadecanoate (n-C16:0) [model boundary] = Omega hydroxy hexadecanoate (n-C16:0) [extracellular]
- BiGG OMHPALTD (Transport of W-Hydroxypalmitic Acid by Diffusion): Omega hydroxy hexadecanoate (n-C16:0) [cytosol] = Omega hydroxy hexadecanoate (n-C16:0) [endoplasmic reticulum]
- BiGG WHHDCAte (Xenobiotic transport): Omega hydroxy hexadecanoate (n-C16:0) [cytosol] = Omega hydroxy hexadecanoate (n-C16:0) [extracellular]
- VMH OMHPALTD: 16-Hydroxy hexadecanoic acid [endoplasmic reticulum] => 16-Hydroxy hexadecanoic acid [cytosol]
- VMH WHHDCAte: 16-Hydroxy hexadecanoic acid [extracellular] => 16-Hydroxy hexadecanoic acid [cytosol]
